Organism: Pseudomonas paraeruginosa (strain DSM 24068 / PA7) (Pseudomonas aeruginosa (strain PA7))

Sub-pathway: malonyl-CoA from acetyl-CoA
Step 1 of 1: Acetyl-coenzyme A carboxylase carboxyl transferase subunit alpha, gene accA (PSPA7_1500), UniProt A6V1E9, EC 2.1.3.15
  N(6)-carboxybiotinyl-L-lysyl-[protein] + acetyl-CoA = N(6)-biotinyl-L-lysyl-[protein] + malonyl-CoA [RHEA:54728]
  Location: Cytoplasm
  Function: Component of the acetyl coenzyme A carboxylase (ACC) complex. First, biotin carboxylase catalyzes the carboxylation of biotin on its carrier protein (BCCP) and then the CO(2) group is transferred by the carboxyltransferase to acetyl-CoA to form malonyl-CoA.
  Evidence for the pathway: by sequence model
Step 1 of 1: Acetyl-coenzyme A carboxylase carboxyl transferase subunit beta, gene accD (PSPA7_2021), UniProt A6V2W2, EC 2.1.3.15
  N(6)-carboxybiotinyl-L-lysyl-[protein] + acetyl-CoA = N(6)-biotinyl-L-lysyl-[protein] + malonyl-CoA [RHEA:54728]
  Cofactors: Zn(2+)
  Location: Cytoplasm
  Evidence for the pathway: by sequence model

Pathway: malonyl-CoA biosynthesis (lipid metabolism) in Pseudomonas paraeruginosa (strain DSM 24068 / PA7) (Pseudomonas aeruginosa (strain PA7)).
